Organism: Nostoc punctiforme (strain ATCC 29133 / PCC 73102)

Member: Glutamyl-tRNA reductase, gene hemA (Npun_F3918), UniProt B2J5E4, EC 1.2.1.70
  (S)-4-amino-5-oxopentanoate + tRNA(Glu) + NADP(+) = L-glutamyl-tRNA(Glu) + NADPH + H(+) [RHEA:12344]
  Evidence for the pathway: by sequence model
Member: Glutamate-1-semialdehyde 2,1-aminomutase, gene hemL (Npun_R4096), UniProt B2J7M9, EC 5.4.3.8
  (S)-4-amino-5-oxopentanoate = 5-aminolevulinate [RHEA:14265]
  Cofactors: pyridoxal 5'-phosphate
  Location: Cytoplasm
  Evidence for the pathway: by sequence model

Pathway: chlorophyll biosynthesis (porphyrin-containing compound metabolism) in Nostoc punctiforme (strain ATCC 29133 / PCC 73102).
